Subunit: JAG1
Organism: Homo sapiens

Complexes listed under this subunit:
1. JAG1, MIB1 [PDB; PDB:4xi7]
2. JAG1 x2 [PDB; PDB:5bo1, PDB:2vj2, PDB:4cc1, PDB:4cc0, PDB:4cbz]